Curated chemical-gene interactions, Comparative Toxicogenomics Database
Organism: Danio rerio

The compound results in increased expression of mRNA:
- apex1, baxa, fen1, lig3, nthl1, ogg1, parp1, pcna, pold1, unga, xrcc1 (PMID 33120273)
- gsr (PMID 29277029)

The compound results in decreased expression of mRNA:
- gstp1.2, ins, ptf1a, sst2 (PMID 29277029)
- bcl2a (PMID 33120273)

Interactions in context:
- the compound binds to and results in decreased activity of ESR1 protein (PMID 33049310)
- the compound binds to and results in increased activity of ESR2A protein (PMID 33049310)
- the compound binds to and results in increased activity of ESR2B protein (PMID 33049310)
- [monoethyl phthalate co-treated with monobutyl phthalate co-treated with mono-benzyl phthalate co-treated with the compound co-treated with monoisononylphthalate co-treated with Triclosan co-treated with perfluorohexanesulfonic acid co-treated with perfluorooctanoic acid co-treated with perfluorooctane sulfonic acid] results in increased expression of FABP4A mRNA (PMID 31470313)
- the compound binds to and results in increased activity of PPARG protein (PMID 33049310)
- the compound binds to and results in decreased activity of THRAA protein (PMID 33049310)

Effects on cell and tissue processes:
- the compound results in decreased exocrine pancreas development, in Embryo, Nonmammalian, Pancreas (PMID 29277029)
- [monoethyl phthalate co-treated with monobutyl phthalate co-treated with mono-benzyl phthalate co-treated with the compound co-treated with monoisononylphthalate co-treated with Triclosan co-treated with perfluorohexanesulfonic acid co-treated with perfluorooctanoic acid co-treated with perfluorooctane sulfonic acid] results in increased fat cell proliferation, in Embryo, Nonmammalian, Intra-Abdominal Fat (PMID 31470313)
- the compound results in decreased hatching, in Zygote, Embryo, Nonmammalian (PMID 33120273)
- [monoethyl phthalate co-treated with monobutyl phthalate co-treated with mono-benzyl phthalate co-treated with the compound co-treated with monoisononylphthalate co-treated with Triclosan co-treated with perfluorohexanesulfonic acid co-treated with perfluorooctanoic acid co-treated with perfluorooctane sulfonic acid] results in decreased metabolic process, in Embryo, Nonmammalian (PMID 31470313)
- the compound results in increased negative regulation of heart rate, in Zygote, Embryo, Nonmammalian (PMID 33120273)
- the compound results in increased negative regulation of pancreatic A cell differentiation, in Embryo, Nonmammalian, Pancreas (PMID 29277029)
- the compound results in increased negative regulation of superoxide dismutase activity, in Zygote, Embryo, Nonmammalian (PMID 33120273)
- the compound results in increased negative regulation of type B pancreatic cell development, in Embryo, Nonmammalian, Pancreas (PMID 29277029)
- the compound results in increased positive regulation of base-excision repair, in Zygote, Embryo, Nonmammalian (PMID 33120273)
- the compound results in increased positive regulation of reactive oxygen species biosynthetic process, in Zygote, Embryo, Nonmammalian (PMID 33120273)
- the compound results in increased positive regulation of response to oxidative stress, in Zygote, Embryo, Nonmammalian (PMID 33120273)

Compound: mono-(2-ethylhexyl)phthalate (MeSH C016599)
